Organism: Bos taurus
Type: enzyme
General function: Involved in mannose binding
Specific function: Transport of phosphorylated lysosomal enzymes from the Golgi complex and the cell surface to lysosomes. Lysosomal enzymes bearing phosphomannosyl residues bind specifically to mannose-6-phosphate receptors in the Golgi apparatus and the resulting receptor-ligand complex is transported to an acidic prelyosomal compartment where the low pH mediates the dissociation of the complex.

Associated metabolites:
D-Mannose; Mannose 6-phosphate

Protein: Cation-dependent mannose-6-phosphate receptor (gene M6PR, UniProt P11456, BMDBP01899)